Relations of Homo sapiens SCDP1 in Comparative Toxicogenomics Database, through Pathway Commons

SCDP1 is affected by 4,4'-sulfonyldiphenol [PMID 27685785]; bisphenol A [PMID 27685785]; methylparaben [PMID 31745603]; zoledronic acid [PMID 24714768].